A KEGG ortholog group

## Functional classification
KEGG Orthology (KO) > Brite Hierarchies > Protein families: genetic information processing > Transfer RNA biogenesis
Enzymes > 2. Transferases > 2.1  Transferring one-carbon groups > 2.1.1  Methyltransferases > 2.1.1.257  this ortholog
Transfer RNA biogenesis > Prokaryotic type > tRNA modification factors > Methyltransferases

This ortholog is tRNA (pseudouridine54-N1)-methyltransferase.
KEGG ortholog K16317
Symbol: trmY
EC: 2.1.1.257

## Cross-references
COG: COG1901

## References
Wurm JP et al. Identification of the enzyme responsible for N1-methylation of pseudouridine 54 in archaeal tRNAs. RNA 18:412-20 (2012) doi:10.1261/rna.028498.111
